Reaction catalysed:
- 6-demethylmitomycin A + S-adenosyl-L-methionine = mitomycin A + S-adenosyl-L-homocysteine
- 6-demethylmitomycin B + S-adenosyl-L-methionine = mitomycin B + S-adenosyl-L-homocysteine
Rhea reactions: 6-demethylmitomycin B + S-adenosyl-L-methionine = mitomycin B + S-adenosyl-L-homocysteine (RHEA:45100); 6-demethylmitomycin A + S-adenosyl-L-methionine = mitomycin A + S-adenosyl-L-homocysteine (RHEA:45104)

Swiss-Prot proteins (1 in 1 organisms):
- Streptomyces lavendulae: mmcR (Q9X5T6)

This is EC 2.1.1.316, mitomycin 6-O-methyltransferase.
Other names: mitomycin 7-O-methyltransferase
Class: Transferases (EC 2.-.-.-) > Transferring one-carbon groups (EC 2.1.-.-) > Methyltransferases (EC 2.1.1.-)
Comments:
- The enzyme, characterized from the bacterium Streptomyces lavendulae, is involved in the biosynthesis of the quinone-containing antibiotics mitomycin A and mitomycin B.
